Organism: Sus scrofa
Source: miRTarBase
Content: experimentally tested microRNA to target interactions; genes are those of the organism named

Repressed targets with strong evidence (2):
- SMAD4 (SMAD family member 4): Luciferase reporter assay, qRT-PCR, Western blotting (site UUUUAAAGGCAGAGAAGUUCUCA); PMID 33531066
- TRAF6 (TNF receptor associated factor 6): Luciferase reporter assay, qRT-PCR, Western blotting (site UCCUUGGAAAACUUAAGUUCUCA); PMID 33531066

microRNA: ssc-miR-146a-5p
